Air Pollutants (part 40 of 72)
Homo sapiens, Comparative Toxicogenomics Database, MeSH D000393

- [Air Pollutants results in increased abundance of Ozone] which affects the expression of NDUFB4 mRNA (PMID 35430440)
- [Air Pollutants results in increased abundance of Particulate Matter] which results in decreased expression of NDUFB5 mRNA (PMID 37586242)
- [Air Pollutants results in increased abundance of Particulate Matter] which results in decreased expression of NDUFB6 mRNA (PMID 37586242)
- [Air Pollutants results in increased abundance of Particulate Matter] which results in decreased expression of NDUFB7 mRNA (PMID 38156290)
- [Air Pollutants results in increased abundance of Particulate Matter] which results in increased expression of NDUFB7 mRNA (PMID 37586242)
- [Air Pollutants results in increased abundance of Particulate Matter] which results in decreased expression of NDUFB9 mRNA (PMID 37586242)
- [Air Pollutants results in increased abundance of [Acrolein co-treated with methacrylaldehyde co-treated with alpha-pinene co-treated with Ozone]] which results in increased expression of NDUFC1 mRNA (PMID 32699268)
- [Air Pollutants results in increased abundance of Ozone] which affects the expression of NDUFC1 mRNA (PMID 35430440)
- [Air Pollutants results in increased abundance of [Acrolein co-treated with methacrylaldehyde co-treated with alpha-pinene co-treated with Ozone]] which results in increased expression of and results in increased oxidation of NDUFS1 mRNA (PMID 32699268)
- [Air Pollutants results in increased abundance of Ozone] which affects the expression of NDUFS1 mRNA (PMID 35430440)
- [Air Pollutants results in increased abundance of Particulate Matter] which results in decreased expression of NDUFS2 mRNA (PMID 37586242)
- [Air Pollutants results in increased abundance of Particulate Matter] which results in decreased expression of NDUFS3 mRNA (PMID 37586242)
- [Air Pollutants results in increased abundance of Ozone] which affects the expression of NDUFS4 mRNA (PMID 35430440)
- [Smoke results in increased abundance of Air Pollutants] which results in decreased expression of NDUFS4 mRNA (PMID 38245732)
- [Air Pollutants results in increased abundance of Particulate Matter] which results in decreased expression of NDUFS5 mRNA (PMID 37586242, 38156290)
- [Air Pollutants results in increased abundance of Particulate Matter analog] which results in decreased expression of NDUFS7 mRNA (PMID 38156290)
- [Air Pollutants results in increased abundance of Ozone] which affects the expression of NDUFS8 mRNA (PMID 35430440)
- [Air Pollutants results in increased abundance of [Acrolein co-treated with methacrylaldehyde co-treated with alpha-pinene co-treated with Ozone]] which results in increased expression of and results in increased oxidation of NEAT1 mRNA (PMID 32699268)
- [Air Pollutants results in increased abundance of Particulate Matter] which results in increased expression of NECTIN1 mRNA (PMID 37586242)
- [Air Pollutants results in increased abundance of Particulate Matter] which results in decreased expression of NECTIN3 mRNA (PMID 37586242)
- [Air Pollutants results in increased abundance of Nitrogen Dioxide] which affects the methylation of NECTIN4 gene (PMID 38723642)
- [Air Pollutants results in increased abundance of Particulate Matter] which affects the methylation of NECTIN4 gene (PMID 38723642)
- [Air Pollutants results in increased abundance of Particulate Matter] which results in increased expression of NECTIN4 mRNA (PMID 37586242, 38156290)
- [Air Pollutants results in increased abundance of [Acrolein co-treated with methacrylaldehyde co-treated with alpha-pinene co-treated with Ozone]] which results in decreased expression of NEDD1 mRNA (PMID 32699268)
- [Air Pollutants results in increased abundance of Particulate Matter] which results in decreased expression of NEDD1 mRNA (PMID 37586242)
- [Air Pollutants results in increased abundance of [Acrolein co-treated with methacrylaldehyde co-treated with alpha-pinene co-treated with Ozone]] which results in decreased expression of NEDD4 mRNA (PMID 32699268)
- [Air Pollutants results in increased abundance of Particulate Matter] which results in decreased expression of NEDD4 mRNA (PMID 37586242)
- [Air Pollutants results in increased abundance of Particulate Matter analog] which results in decreased expression of NEGR1 mRNA (PMID 38156290)
- [Air Pollutants results in increased abundance of Particulate Matter] which results in decreased expression of NEGR1 mRNA (PMID 38156290)
- [Air Pollutants results in increased abundance of Particulate Matter] which results in decreased expression of NEIL3 mRNA (PMID 37586242)
- [Smoke results in increased abundance of Air Pollutants] which results in increased expression of NEK10 mRNA (PMID 38245732)
- [Air Pollutants results in increased abundance of Particulate Matter] which results in increased expression of NEK11 mRNA (PMID 38156290)
- [Air Pollutants results in increased abundance of Particulate Matter] which results in decreased expression of NEK2 mRNA (PMID 37586242)
- [Smoke results in increased abundance of Air Pollutants] which results in increased expression of NEK2-DT mRNA (PMID 38245732)
- [Air Pollutants results in increased abundance of Ozone] which affects the expression of NEK4 mRNA (PMID 35430440)
- [Air Pollutants results in increased abundance of Particulate Matter] which results in decreased expression of NEK4 mRNA (PMID 37586242)
- [Smoke results in increased abundance of Air Pollutants] which results in increased expression of NEK5 mRNA (PMID 38245732)
- [Air Pollutants results in increased abundance of [Acrolein co-treated with methacrylaldehyde co-treated with alpha-pinene co-treated with Ozone]] which results in decreased expression of NEK6 mRNA (PMID 32699268)
- [Air Pollutants results in increased abundance of Particulate Matter] which results in decreased expression of NEK7 mRNA (PMID 37586242)
- [Air Pollutants results in increased abundance of [Acrolein co-treated with methacrylaldehyde co-treated with alpha-pinene co-treated with Ozone]] which results in increased oxidation of NELFA mRNA (PMID 32699268)
- [Smoke results in increased abundance of Air Pollutants] which results in increased expression of NELFCD mRNA (PMID 38245732)
- [Air Pollutants results in increased abundance of [Acrolein co-treated with methacrylaldehyde co-treated with alpha-pinene co-treated with Ozone]] which results in increased oxidation of NELFE mRNA (PMID 32699268)
- [Air Pollutants results in increased abundance of Particulate Matter] which results in increased expression of NEMP2 mRNA (PMID 37586242)
- [Air Pollutants results in increased abundance of Particulate Matter] which results in decreased expression of NEPRO mRNA (PMID 37586242)
- [Air Pollutants results in increased abundance of Particulate Matter] which results in decreased expression of NET1 mRNA (PMID 37586242)
- [Air Pollutants results in increased abundance of Particulate Matter] which results in increased expression of NETO1 mRNA (PMID 38156290)
- [Air Pollutants results in increased abundance of Ozone] which affects the expression of NEU1 mRNA (PMID 35430440)
- [Air Pollutants results in increased abundance of Particulate Matter] which results in increased expression of NEU2 mRNA (PMID 37586242)
- [Air Pollutants results in increased abundance of Particulate Matter analog] which results in increased expression of NEURL1 mRNA (PMID 38156290)
- [Air Pollutants results in increased abundance of Particulate Matter] which results in increased expression of NEURL1 mRNA (PMID 38156290)
- [Air Pollutants results in increased abundance of Particulate Matter analog] which results in decreased expression of NEURL1B mRNA (PMID 38156290)
- [Air Pollutants results in increased abundance of Particulate Matter] which results in decreased expression of NEURL1B mRNA (PMID 37586242, 38156290)
- [Air Pollutants results in increased abundance of [Acrolein co-treated with methacrylaldehyde co-treated with alpha-pinene co-treated with Ozone]] which results in increased expression of and results in increased oxidation of NEURL4 mRNA (PMID 32699268)
- [Air Pollutants results in increased abundance of Ozone] which affects the expression of NEURL4 mRNA (PMID 35430440)
- [Air Pollutants results in increased abundance of Particulate Matter] which results in increased expression of NEUROG1 mRNA (PMID 37586242)
- [Air Pollutants results in increased abundance of Particulate Matter] which results in increased expression of NEUROG2 mRNA (PMID 37586242)
- [Air Pollutants results in increased abundance of Particulate Matter analog] which results in decreased expression of NEXN mRNA (PMID 38156290)
- [Air Pollutants results in increased abundance of Particulate Matter] which results in decreased expression of NEXN mRNA (PMID 37586242, 38156290)
- [Air Pollutants results in increased abundance of [Acrolein co-treated with methacrylaldehyde co-treated with alpha-pinene co-treated with Ozone]] which results in decreased expression of NF2 mRNA (PMID 32699268)
- [Air Pollutants results in increased abundance of Particulate Matter] which results in decreased expression of NFASC mRNA (PMID 38156290)
- [Air Pollutants results in increased abundance of [Acrolein co-treated with methacrylaldehyde co-treated with alpha-pinene co-treated with Ozone]] which results in decreased expression of NFAT5 mRNA (PMID 32699268)
- [Air Pollutants results in increased abundance of Particulate Matter] which results in increased expression of NFATC2 mRNA (PMID 37586242)
- [Air Pollutants results in increased abundance of [Acrolein co-treated with methacrylaldehyde co-treated with alpha-pinene co-treated with Ozone]] which results in decreased expression of NFATC3 mRNA (PMID 32699268)
- [Air Pollutants results in increased abundance of Particulate Matter analog] which results in decreased expression of NFATC4 mRNA (PMID 38156290)
- [Air Pollutants results in increased abundance of Particulate Matter] which results in decreased expression of NFATC4 mRNA (PMID 38156290)
- [Air Pollutants results in increased abundance of Particulate Matter analog] which results in decreased expression of NFE2 mRNA (PMID 38156290)
- [Air Pollutants results in increased abundance of Particulate Matter] which results in decreased expression of NFE2 mRNA (PMID 38156290)
- [Air Pollutants results in increased abundance of [Acrolein co-treated with methacrylaldehyde co-treated with alpha-pinene co-treated with Ozone]] which results in increased oxidation of NFE2L2 mRNA (PMID 32699268)
- [Air Pollutants results in increased abundance of Particulate Matter] which affects the localization of NFE2L2 protein (PMID 26419736, 30758914)
- [Air Pollutants results in increased abundance of Particulate Matter] which results in decreased expression of NFE2L2 protein (PMID 37263574)
- [Air Pollutants results in increased abundance of Particulate Matter] which results in increased activity of NFE2L2 protein (PMID 30278417)
- [Air Pollutants results in increased abundance of Particulate Matter] which results in increased expression of NFE2L2 mRNA (PMID 26419736, 30278417, 30758914)
- Glutathione inhibits the reaction [Air Pollutants results in increased expression of NFE2L2 protein] (PMID 23649983)
- Thioctic Acid promotes the reaction [[Air Pollutants results in increased abundance of Particulate Matter] which affects the localization of NFE2L2 protein] (PMID 30758914)
- Thioctic Acid promotes the reaction [[Air Pollutants results in increased abundance of Particulate Matter] which results in increased expression of NFE2L2 mRNA] (PMID 30758914)
- [Vitamin B 6 co-treated with Vitamin B 12 co-treated with Folic Acid] inhibits the reaction [[Air Pollutants results in increased abundance of Particulate Matter] which results in decreased expression of NFE2L2 protein] (PMID 37263574)
- [Air Pollutants results in increased abundance of Particulate Matter] which results in decreased expression of NFE2L3 mRNA (PMID 38156290)
- [Air Pollutants results in increased abundance of Particulate Matter] which results in decreased expression of NFIA mRNA (PMID 38156290)
- [Air Pollutants results in increased abundance of Particulate Matter] which results in decreased expression of NFIB mRNA (PMID 38156290)
- [Air Pollutants results in increased abundance of Particulate Matter] which results in decreased expression of NFIB-AS1 mRNA (PMID 38156290)
- [Air Pollutants results in increased abundance of [Acrolein co-treated with methacrylaldehyde co-treated with alpha-pinene co-treated with Ozone]] which results in decreased expression of NFIC mRNA (PMID 32699268)
- [Air Pollutants results in increased abundance of Ozone] which affects the expression of NFIC mRNA (PMID 35430440)
- [Air Pollutants results in increased abundance of Particulate Matter] which results in decreased expression of NFIL3 mRNA (PMID 37586242)
- [Air Pollutants results in increased abundance of [Benzo(a)pyrene co-treated with ceric oxide]] which results in decreased expression of NFKB1 protein (PMID 36982514)
- [TAB2 mRNA affects the susceptibility to [Air Pollutants results in increased abundance of Particulate Matter]] which results in increased expression of NFKB1 mRNA (PMID 34331613)
- [TAB2 mRNA affects the susceptibility to [Air Pollutants results in increased abundance of Particulate Matter]] which results in increased expression of NFKB1 protein modified form (PMID 34331613)
- [Air Pollutants results in increased abundance of Ozone] which affects the expression of NFKB2 mRNA (PMID 35430440)
- [Air Pollutants results in increased abundance of Particulate Matter] which results in increased expression of NFKB2 mRNA (PMID 36442402, 37586242)
- [Air Pollutants results in increased abundance of [Carbon co-treated with Particulate Matter]] which results in increased expression of NFKBIA mRNA (PMID 31268311)
- [Air Pollutants results in increased abundance of Ozone] which affects the expression of NFKBIA mRNA (PMID 35430440)
- [Smoke results in increased abundance of Air Pollutants] which results in decreased expression of NFKBIA mRNA (PMID 38245732)
- [Air Pollutants results in increased abundance of [Acrolein co-treated with methacrylaldehyde co-treated with alpha-pinene co-treated with Ozone]] which results in increased oxidation of NFKBIB mRNA (PMID 32699268)
- [Air Pollutants results in increased abundance of Ozone] which affects the expression of NFKBIB mRNA (PMID 35430440)
- [Air Pollutants results in increased abundance of Ozone] which affects the expression of NFKBID mRNA (PMID 35430440)
- [Air Pollutants results in increased abundance of [Acrolein co-treated with methacrylaldehyde co-treated with alpha-pinene co-treated with Ozone]] which results in increased oxidation of NFKBIL1 mRNA (PMID 32699268)
- [Air Pollutants results in increased abundance of Particulate Matter analog] which results in increased expression of NFKBIL1 mRNA (PMID 38156290)
- [Air Pollutants results in increased abundance of Particulate Matter] which results in increased expression of NFKBIL1 mRNA (PMID 38156290)
- [Air Pollutants results in increased abundance of [Acrolein co-treated with methacrylaldehyde co-treated with alpha-pinene co-treated with Ozone]] which results in decreased expression of NFKBIZ mRNA (PMID 32699268)
- [Air Pollutants results in increased abundance of Ozone] which affects the expression of NFKBIZ mRNA (PMID 35430440)
- [Air Pollutants results in increased abundance of Particulate Matter analog] which results in increased expression of NFKBIZ mRNA (PMID 38156290)
- [Air Pollutants results in increased abundance of Particulate Matter] which results in increased expression of NFKBIZ mRNA (PMID 38156290)
- [Smoke results in increased abundance of Air Pollutants] which results in decreased expression of NFKBIZ mRNA (PMID 38245732)
- [Air Pollutants results in increased abundance of Ozone] which affects the expression of NFU1 mRNA (PMID 35430440)
- [Air Pollutants results in increased abundance of Particulate Matter] which results in decreased expression of NFU1 mRNA (PMID 37586242)
- [Air Pollutants results in increased abundance of Ozone] which affects the expression of NFX1 mRNA (PMID 35430440)
- [Air Pollutants results in increased abundance of Particulate Matter] which results in decreased expression of NFXL1 mRNA (PMID 37586242)
- [Air Pollutants results in increased abundance of Particulate Matter] which results in increased expression of NFXL1 mRNA (PMID 38156290)
- [Air Pollutants results in increased abundance of Particulate Matter] which results in decreased expression of NFYB mRNA (PMID 37586242)
- [Air Pollutants results in increased abundance of Particulate Matter analog] which results in increased expression of NGF mRNA (PMID 38156290)
- [Air Pollutants results in increased abundance of Particulate Matter] which results in increased expression of NGF mRNA (PMID 38156290)
- [Air Pollutants results in increased abundance of [Acrolein co-treated with methacrylaldehyde co-treated with alpha-pinene co-treated with Ozone]] which results in increased oxidation of NGFR mRNA (PMID 32699268)
- [Air Pollutants results in increased abundance of Particulate Matter] which results in increased expression of NGFR mRNA (PMID 38156290)
- [Air Pollutants results in increased abundance of Particulate Matter] which results in increased expression of NGLY1 mRNA (PMID 38156290)
- [Air Pollutants results in increased abundance of Particulate Matter] which results in decreased expression of NHEJ1 mRNA (PMID 37586242)
- [Air Pollutants results in increased abundance of [Acrolein co-treated with methacrylaldehyde co-treated with alpha-pinene co-treated with Ozone]] which results in increased oxidation of NHERF1 mRNA (PMID 32699268)
- [Air Pollutants results in increased abundance of Particulate Matter] which results in decreased expression of NHERF1 mRNA (PMID 38156290)
- [[Coal results in increased abundance of Smoke] which results in increased abundance of Air Pollutants] which results in decreased expression of NHLRC2 mRNA (PMID 26468118)
- [Smoke results in increased abundance of Air Pollutants] which results in increased expression of NHLRC4 mRNA (PMID 38245732)
- [Air Pollutants results in increased abundance of Particulate Matter] which results in decreased expression of NHP2 mRNA (PMID 37586242)
- [Air Pollutants results in increased abundance of Particulate Matter analog] which results in increased expression of NHSL1 mRNA (PMID 38156290)
- [Air Pollutants results in increased abundance of Particulate Matter] which results in increased expression of NHSL1 mRNA (PMID 38156290)
- [Air Pollutants results in increased abundance of Particulate Matter analog] which results in decreased expression of NHSL3 mRNA (PMID 38156290)
- [Air Pollutants results in increased abundance of Particulate Matter] which results in decreased expression of NHSL3 mRNA (PMID 38156290)
- [Air Pollutants results in increased abundance of Particulate Matter analog] which results in increased expression of NIBAN1 mRNA (PMID 38156290)
- [Air Pollutants results in increased abundance of Particulate Matter] which results in increased expression of NIBAN1 mRNA (PMID 38156290)
- [Air Pollutants results in increased abundance of Particulate Matter] which results in decreased expression of NID2 mRNA (PMID 37586242, 38156290)
- [Air Pollutants results in increased abundance of Particulate Matter] which results in decreased expression of NIF3L1 mRNA (PMID 37586242)
- [Air Pollutants results in increased abundance of Particulate Matter] which results in increased expression of NIFK mRNA (PMID 38156290)
- [Air Pollutants results in increased abundance of [Acrolein co-treated with methacrylaldehyde co-treated with alpha-pinene co-treated with Ozone]] which results in decreased expression of and results in increased oxidation of NIN mRNA (PMID 32699268)
- [Smoke results in increased abundance of Air Pollutants] which results in increased expression of NIN mRNA (PMID 38245732)
- [Air Pollutants results in increased abundance of Particulate Matter] which results in increased expression of NINJ2-AS1 mRNA (PMID 38156290)
- [Air Pollutants results in increased abundance of Ozone] which affects the expression of NIP7 mRNA (PMID 35430440)
- [Air Pollutants results in increased abundance of Particulate Matter] which results in decreased expression of NIP7 mRNA (PMID 37586242)
- [Air Pollutants results in increased abundance of [Acrolein co-treated with methacrylaldehyde co-treated with alpha-pinene co-treated with Ozone]] which results in increased oxidation of NIPA2 mRNA (PMID 32699268)
- [Air Pollutants results in increased abundance of Particulate Matter] which results in decreased expression of NIPA2 mRNA (PMID 37586242)
- [Air Pollutants results in increased abundance of Particulate Matter analog] which results in increased expression of NIPAL1 mRNA (PMID 38156290)
- [Air Pollutants results in increased abundance of Particulate Matter] which results in increased expression of NIPAL1 mRNA (PMID 38156290)
- [Air Pollutants results in increased abundance of Ozone] which affects the expression of NIPAL3 mRNA (PMID 35430440)
- [Smoke results in increased abundance of Air Pollutants] which results in decreased expression of NIPAL3 mRNA (PMID 38245732)
- [Air Pollutants results in increased abundance of [Acrolein co-treated with methacrylaldehyde co-treated with alpha-pinene co-treated with Ozone]] which results in increased oxidation of NIPBL-DT mRNA (PMID 32699268)
- [[Coal results in increased abundance of Smoke] which results in increased abundance of Air Pollutants] which results in decreased expression of NIPSNAP3A mRNA (PMID 26468118)
- [Air Pollutants results in increased abundance of [Acrolein co-treated with methacrylaldehyde co-treated with alpha-pinene co-treated with Ozone]] which results in increased expression of NIT1 mRNA (PMID 32699268)
- [Air Pollutants results in increased abundance of Particulate Matter] which results in decreased expression of NIT2 mRNA (PMID 37586242)
- [Air Pollutants results in increased abundance of Particulate Matter] which results in decreased expression of NKAP mRNA (PMID 37586242)
- [Air Pollutants results in increased abundance of Particulate Matter] which results in increased expression of NKD2 mRNA (PMID 37586242)
- [Air Pollutants results in increased abundance of Particulate Matter] which results in increased expression of NKG7 mRNA (PMID 37586242)
- [Air Pollutants results in increased abundance of [Acrolein co-treated with methacrylaldehyde co-treated with alpha-pinene co-treated with Ozone]] which results in decreased expression of NKRF mRNA (PMID 32699268)
- [Air Pollutants results in increased abundance of Particulate Matter] which results in increased expression of NKX2-1 mRNA (PMID 37586242)
- [Air Pollutants results in increased abundance of Particulate Matter] which results in increased expression of NKX2-1-AS1 mRNA (PMID 37586242)
- [Air Pollutants results in increased abundance of Particulate Matter] which results in increased expression of NKX2-3 mRNA (PMID 37586242)
- [Air Pollutants results in increased abundance of Particulate Matter] which results in increased expression of NKX2-8 mRNA (PMID 37586242, 38156290)
- [Air Pollutants results in increased abundance of Particulate Matter] which results in increased expression of NKX3-1 mRNA (PMID 38156290)
- [Air Pollutants results in increased abundance of Particulate Matter] which results in increased expression of NKX6-1 mRNA (PMID 37586242)
- [Air Pollutants results in increased abundance of Particulate Matter] which results in increased expression of NKX6-2 mRNA (PMID 37586242)
- [Air Pollutants results in increased abundance of Ozone] which affects the expression of NLGN3 mRNA (PMID 35430440)
- [Air Pollutants results in increased abundance of Particulate Matter] which results in decreased expression of NLK mRNA (PMID 37586242)
- [Air Pollutants results in increased abundance of [Acrolein co-treated with methacrylaldehyde co-treated with alpha-pinene co-treated with Ozone]] which results in increased oxidation of NLN mRNA (PMID 32699268)
- [Air Pollutants results in increased abundance of Particulate Matter] which results in decreased expression of NLRC4 mRNA (PMID 38698414)
- [Air Pollutants results in increased abundance of [Acrolein co-treated with methacrylaldehyde co-treated with alpha-pinene co-treated with Ozone]] which results in increased oxidation of NLRC5 mRNA (PMID 32699268)
- [Air Pollutants results in increased abundance of Particulate Matter] which results in decreased expression of NLRC5 mRNA (PMID 38156290)
- [Air Pollutants results in increased abundance of [Acrolein co-treated with methacrylaldehyde co-treated with alpha-pinene co-treated with Ozone]] which results in decreased expression of NLRP1 mRNA (PMID 32699268)
- [Air Pollutants results in increased abundance of Ozone] which affects the expression of NLRP1 mRNA (PMID 35430440)
- [Air Pollutants results in increased abundance of Particulate Matter] which results in increased expression of NLRP1 mRNA (PMID 38156290)
- [Smoke results in increased abundance of Air Pollutants] which results in increased expression of NLRP1 mRNA (PMID 38245732)
- [Air Pollutants results in increased abundance of Ozone] which affects the expression of NLRP12 mRNA (PMID 35430440)
- [Air Pollutants results in increased abundance of [Acrolein co-treated with methacrylaldehyde co-treated with alpha-pinene co-treated with Ozone]] which results in decreased expression of and results in increased oxidation of NLRP2 mRNA (PMID 32699268)
- [Air Pollutants results in increased abundance of Particulate Matter] which results in decreased expression of NLRP3 mRNA (PMID 38698414)
- [Air Pollutants results in increased abundance of Particulate Matter] which results in increased expression of NLRP3 protein (PMID 35795853)
- salvianolic acid B inhibits the reaction [[Air Pollutants results in increased abundance of Particulate Matter] which results in increased expression of NLRP3 protein] (PMID 35795853)
- ST2825 inhibits the reaction [[Air Pollutants results in increased abundance of Particulate Matter] which results in increased expression of NLRP3 protein] (PMID 35795853)
- [Air Pollutants results in increased abundance of Ozone] which affects the expression of NLRP6 mRNA (PMID 35430440)
- [Air Pollutants results in increased abundance of Particulate Matter] which results in increased expression of NLRP6 mRNA (PMID 37586242)
- [Air Pollutants results in increased abundance of Ozone] which affects the expression of NLRX1 mRNA (PMID 35430440)
- [Air Pollutants results in increased abundance of Particulate Matter] which results in decreased expression of NMB mRNA (PMID 38156290)
- [Air Pollutants results in increased abundance of Particulate Matter] which results in decreased expression of NMD3 mRNA (PMID 37586242)
- [[Coal results in increased abundance of Smoke] which results in increased abundance of Air Pollutants] which results in decreased expression of NMD3 mRNA (PMID 26468118)
- [Smoke results in increased abundance of Air Pollutants] which results in increased expression of NME1-NME2 mRNA (PMID 38245732)
- [Air Pollutants results in increased abundance of Particulate Matter] which results in decreased expression of NME3 mRNA (PMID 38156290)
- [Air Pollutants results in increased abundance of Particulate Matter] which results in decreased expression of NME4 mRNA (PMID 38156290)
- [Air Pollutants results in increased abundance of Particulate Matter] which results in increased expression of NME5 mRNA (PMID 38156290)
- [Smoke results in increased abundance of Air Pollutants] which results in increased expression of NME5 mRNA (PMID 38245732)
- [Air Pollutants results in increased abundance of Particulate Matter] which results in decreased expression of NME6 mRNA (PMID 37586242)
- [Air Pollutants results in increased abundance of Particulate Matter] which results in decreased expression of NME7 mRNA (PMID 37586242)
- [Air Pollutants results in increased abundance of Ozone] which affects the expression of NME8 mRNA (PMID 35430440)
- [Smoke results in increased abundance of Air Pollutants] which results in increased expression of NME9 mRNA (PMID 38245732)
- [Air Pollutants results in increased abundance of Particulate Matter] which results in decreased expression of NMNAT1 mRNA (PMID 37586242)
- [Air Pollutants results in increased abundance of Ozone] which affects the expression of NMRK1 mRNA (PMID 35430440)
- [Air Pollutants results in increased abundance of Particulate Matter] which results in decreased expression of NMT2 mRNA (PMID 37586242)
- [Air Pollutants results in increased abundance of Particulate Matter] which results in decreased expression of NMU mRNA (PMID 38156290)
- [Air Pollutants results in increased abundance of Particulate Matter] which results in increased expression of NMUR1 mRNA (PMID 37586242)
- [Air Pollutants results in increased abundance of Particulate Matter] which results in decreased expression of NNMT mRNA (PMID 37586242, 38156290)
- [Air Pollutants results in increased abundance of Ozone] which affects the expression of NNT mRNA (PMID 35430440)
- [Smoke results in increased abundance of Air Pollutants] which results in decreased expression of NNT mRNA (PMID 38245732)
- [Air Pollutants results in increased abundance of Particulate Matter] which results in decreased expression of NOA1 mRNA (PMID 37586242)
- [Smoke results in increased abundance of Air Pollutants] which results in increased expression of NOC2L mRNA (PMID 38245732)
- [Air Pollutants results in increased abundance of [Acrolein co-treated with methacrylaldehyde co-treated with alpha-pinene co-treated with Ozone]] which results in decreased expression of NOC3L mRNA (PMID 32699268)
- [Air Pollutants results in increased abundance of Particulate Matter] which results in decreased expression of NOC3L mRNA (PMID 37586242)
